MNXR157218: Exchange of ValPheArg

Reaction: Valyl-Phenylalanyl-Arginine (MNXM744977) [side 1] = Valyl-Phenylalanyl-Arginine (MNXM744977) [side 2]
Mass and charge balanced. Transport between compartments.
Compounds:
- Valyl-Phenylalanyl-Arginine (MNXM744977; biggM:valphearg), C20H33N6O4, charge 1, SMILES CC(C)[C@@H](N)C(=O)N[C@@H](CC1=CC=CC=C1)C(=O)N[C@H](CCCNC(N)=[NH2+])C(=O)O

The same reaction in each source database:
- BiGG EX_valphearg_e (Exchange of ValPheArg): Valyl-Phenylalanyl-Arginine [model boundary] = Valyl-Phenylalanyl-Arginine [extracellular]
